MNXR180215: TR_met803_c_m

Reaction: e(-) (MNXM861) [side 1] = e(-) (MNXM861) [side 2]
Mass and charge balanced. Transport between compartments.
Compounds:
- e(-) (MNXM861; chebi:10545)

The same reaction in each source database:
- ModelSEED rxn32771 (TR_met803_c_m): e- [inside] = e- [outside]
